FBXO8: pathway-derived functional interactions
Reactome functional interaction network. Organism: Homo sapiens.

FBXO8 acts on [activation] ARF6.